TGFB Signaling: From Tissue Fibrosis to Tumor Microenvironment
TGF-β Signaling: From Tissue Fibrosis to Tumor Microenvironment. Jeff Yat-Fai Chung, et al. Int J Mol Sci. 2021 Jul;22(14):7575. PMC8303588, F1

Canonical pathway of TGF-β signaling.

Automatic matches of the figure's words to Homo sapiens gene names (unchecked): SMAD4, SMAD3, SMAD2, SMAD7
Automatic matches of the figure's words to Mus musculus gene names (unchecked): Tgfbr2, Smad4, Smad3, Smad2, Smad7
